dTDP-β-L-rhamnose biosynthesis

Organisms with evidence: Caenorhabditis elegans, Escherichia coli, Haloferax volcanii, Saccharopolyspora spinosa, Arabidopsis thaliana
Source: PlantCyc 17.0

Reactions in order:
1. D-glucopyranose 6-phosphate <=> α-D-glucopyranose 1-phosphate (EC 5.4.2.2; PHOSPHOGLUCMUT-RXN)
   enzyme: α-phosphoglucomutase [Solanum tuberosum], gene not recorded; located in plastid; evidence: PMID 10929100. Note: Both cytosolic and plastidic isoforms of phosphoglucomutase are detected in the potato tuber. The cytosolic isoform accounts for about 55% of the total phosphoglucomutase activity, and the plastidic isoform accounts for the remaining 45%. Antisense blocking of the plastidic isoform caused significant reduction of tuber starch accumulation. It indicates that the plastidic phosphoglucomutase is important for amyloplast starch biosynthesis and that glucose-6-phosphate is its major precursor.
   enzyme: phosphoglucomutase [Arabidopsis thaliana], encoded by PGM (AT5G51820)
2. dTTP + α-D-glucopyranose 1-phosphate + H+ => dTDP-α-D-glucose + pyrophosphate (EC 2.7.7.24; DTDPGLUCOSEPP-RXN)
   no enzyme is linked to this step in the database
3. dTDP-α-D-glucose => H2O + dTDP-4-dehydro-6-deoxy-α-D-glucopyranose (EC 4.2.1.46; DTDPGLUCDEHYDRAT-RXN)
   no enzyme is linked to this step in the database
4. dTDP-4-dehydro-6-deoxy-α-D-glucopyranose => dTDP-4-dehydro-β-L-rhamnose (EC 5.1.3.13; DTDPDEHYDRHAMEPIM-RXN)
   enzyme: dTDP-α-L-rhamnose synthase [Arabidopsis thaliana], encoded by NRS/ER (AT1G63000); evidence: PMID 15020741. Note: The enzyme encoded by the Arabidopsis NRS/ER gene has been shown to act as a nucleotide-rhamnose synthase able to convert both UDP-glucose and dTDP-glucose into UDP-rhamnose and TDP-rhamnose, respectively. The complete enzymatic characterization of NRS/ER was not possible due to low conversion rates of UDP-glucose to UDP-4-keto-6-deoxy-glucose, allowing for small amounts of substrate for NRS/ER.
   enzyme: dTDP-4-dehydrorhamnose 3,5-epimerase [Arabidopsis thaliana], encoded by NRS/ER (AT1G63000); evidence: PMID 15020741. Note: The enzyme encoded by the Arabidopsis NRS/ER gene has been shown to act as a nucleotide-rhamnose synthase able to convert both UDP-glucose and dTDP-glucose into UDP-rhamnose and TDP-rhamnose, respectively. The complete enzymatic characterization of NRS/ER was not possible due to low conversion rates of UDP-glucose to UDP-4-keto-6-deoxy-glucose, allowing for small amounts of substrate for NRS/ER.
5. dTDP-4-dehydro-β-L-rhamnose + NADPH + H+ => dTDP-β-L-rhamnose + NADP+ (EC 1.1.1.133; DTDPDEHYRHAMREDUCT-RXN)
   enzyme: dTDP-α-L-rhamnose synthase [Arabidopsis thaliana], encoded by NRS/ER (AT1G63000); evidence: PMID 15020741. Note: The enzyme encoded by the Arabidopsis NRS/ER gene has been shown to act as a nucleotide-rhamnose synthase able to convert both UDP-glucose and dTDP-glucose into UDP-rhamnose and TDP-rhamnose, respectively. The complete enzymatic characterization of NRS/ER was not possible due to low conversion rates of UDP-glucose to UDP-4-keto-6-deoxy-glucose, allowing for small amounts of substrate for NRS/ER.
   enzyme: dTDP-4-dehydrorhamnose reductase [Arabidopsis thaliana], encoded by NRS/ER (AT1G63000); evidence: PMID 15020741. Note: The enzyme encoded by the Arabidopsis NRS/ER gene has been shown to act as a nucleotide-rhamnose synthase able to convert both UDP-glucose and dTDP-glucose into UDP-rhamnose and TDP-rhamnose, respectively. The complete enzymatic characterization of NRS/ER was not possible due to low conversion rates of UDP-glucose to UDP-4-keto-6-deoxy-glucose, allowing for small amounts of substrate for NRS/ER.

Genes (2): PGM, NRS/ER

Identifier: DTDPRHAMSYN-PWY
Pathway class: dTDP-sugar Biosynthesis
Expected taxonomic range: Eukaryota; Archaea; Bacteria
References: PMID 11114506, 24831810, 11544225, 19126547, 11053865, 15752721, 10666586, 27009306, 15020741

Summary:
β-L-rhamnopyranose is a deoxysugar that functions as a building block of the glycan component of the lipopolysaccharide present in ECA, the enterobacterial common antigen, and of the O-antigens of many bacterial species [PMID 11114506, 14670712]. L-rhamnose is also a component of the plant cell wall pectic polysaccharides rhamnogalacturonan type I and rhamnogalacturonan type II and is present in diverse plant secondary metabolites including anthocyanins, flavonoids and triterpenoids. L-rhamnose has also been observed in archaebacteria. For example, it is the terminal saccharide of the tetrasaccharide attached to the surface (S)-layer glycoprotein Asn-498 of the halophilic archaeon Haloferax volcanii [PMID 22029420, 24194539, 24831810]. Some bacteria such as the actinomycete Saccharopolyspora spinosa also utilize β-L-rhamnopyranose as a component of secondary metabolites (see spinosyn A biosynthesis for an example) [PMID 11544225] [PMID 19126547]. Like most deoxysugars, β-L-rhamnopyranose is synthesized in the activated form of a nucleotide sugar - dTDP-β-L-rhamnose. However, at least in some plants, such as mung bean (Vigna radiata), both dTDP-β-L-rhamnose and UDP-β-L-rhamnose act as sugar donors for the rhamnosylation of flavonoids [PMID 13864832]. Biosynthesis starts with α-D-glucopyranose 1-phosphate, which is activated by dTTP and converted to dTDP-4-dehydro-6-deoxy-α-D-glucopyranose in two steps. The first enzyme of the pathway, RmlA (RfbA) (EC 2.7.7.24), catalyzes the transfer of a thymidylmonophosphate nucleotide to α-D-glucopyranose 1-phosphate [PMID 11053865]. The second enzyme, RmlB (EC 4.2.1.46), catalyzes the oxidation of the C4 hydroxyl group of the sugar, followed by dehydration [PMID 10666612, 11243820]. These two steps are common in the synthesis of many modified sugars used for O-antigen synthesis (see superpathway of dTDP-glucose-derived O-antigen building blocks biosynthesis). dTDP-4-dehydro-6-deoxy-α-D-glucopyranose is then converted to dTDP-4-dehydro-β-L-rhamnose by the action of RmlC (EC 5.1.3.13) [PMID 10089454, 10802738]. In most organisms this enzyme only participates in β-L-rhamnopyranose production, although in some streptomyces species it also participates in synthesis of dTDP-4-O-demethyl-β-L-noviose (see dTDP-4-O-demethyl-β-L-noviose biosynthesis) [PMID 15752721]. The final enzyme of this pathway, EC 1.1.1.133, dTDP-4-dehydrorhamnose reductase, reduces the carbon at the 4th position, resulting in β-L-rhamnopyranose [PMID 10666586]. The pathway is ubiquitous and highly conserved in both Gram-positive and Gram-negative bacteria. It is also found in plants, fungi, and lower eukaryotes [PMID 27009306]. The last two enzymatic activities (epimerase and reductase) are performed in plants by one bifunctional enzyme, NRS/ER [PMID 15020741].
